Type: synthetic organic

Targets:
S1P1 receptor [S1pr1] (antagonist; pKi 7.7-7.8; mouse; PMID 21632869)
S1P1 receptor [S1PR1] (antagonist; pKi 7.6-7.7; human; PMID 21632869)
S1P3 receptor [S1PR3] (antagonist; pKi 7.2-7.3; human; PMID 21632869)
S1P4 receptor [S1PR4] (agonist, full agonist; pEC50 7.8; human; PMID 21632869)
S1P4 receptor [S1PR4] (agonist, full agonist; pKd 7.8; human; PMID 21632869)
S1P5 receptor [S1PR5] (agonist, partial agonist; pKd 8.6; human; PMID 21632869)
S1P5 receptor [S1PR5] (agonist, partial agonist; pEC50 8.6; human; PMID 21632869)

Ligand: VPC03090-P